EC 2.5.1.10: (2E,6E)-farnesyl diphosphate synthase (BRENDA) (part 6 of 6)
Reaction: geranyl diphosphate + isopentenyl diphosphate = diphosphate + (2E,6E)-farnesyl diphosphate

Protein in Eleutherococcus senticosus / Panax quinquefolius: studied in [Qian 2017]
Function in Eleutherococcus senticosus / Panax quinquefolius: evolution (reported of the molecular evolution of positive selection sites in plant. Gene expression analysis shows that FPS genes could increase terpenoid accumulation in plants. Large-scale evolutionary analysis of farnesyl diphosphate synthase in land plants. It explores the relationship between the molecular evolution of positive selection sites and their roles in plant farnesyl diphosphate synthase. Farnesyl diphosphate synthase genes in plants appeared very early, and can be traced back to the bryophyte divergence to pteridophyte, which then evolves into gymnospermae, monocotyledonae, and dicotyledoneae. A number of signals for positive selection exist in plant farnesyl diphosphate synthases. Thirty-nine positively selected sites in the site model and three positively selected sites in the branch-site model are detected, respectively) [Qian 2017]
Names used in Eleutherococcus senticosus / Panax quinquefolius: farnesyl pyrophosphate synthase [Qian 2017]; FPS [Qian 2017]

Protein in Gynostemma pentaphyllum: A0A076JDS1 [Qian 2017]
Function in Gynostemma pentaphyllum: evolution (reported of the molecular evolution of positive selection sites in plant. Gene expression analysis shows that FPS genes could increase terpenoid accumulation in plants. Large-scale evolutionary analysis of farnesyl diphosphate synthase in land plants. It explores the relationship between the molecular evolution of positive selection sites and their roles in plant farnesyl diphosphate synthase. Farnesyl diphosphate synthase genes in plants appeared very early, and can be traced back to the bryophyte divergence to pteridophyte, which then evolves into gymnospermae, monocotyledonae, and dicotyledoneae. A number of signals for positive selection exist in plant farnesyl diphosphate synthases. Thirty-nine positively selected sites in the site model and three positively selected sites in the branch-site model are detected, respectively) [Qian 2017]
Names used in Gynostemma pentaphyllum: farnesyl pyrophosphate synthase [Qian 2017]; FPS [Qian 2017]

Protein in Panax notoginseng: Q4TTY7 [Qian 2017]
Function in Panax notoginseng: evolution (reported of the molecular evolution of positive selection sites in plant. Gene expression analysis shows that FPS genes could increase terpenoid accumulation in plants. Large-scale evolutionary analysis of farnesyl diphosphate synthase in land plants. It explores the relationship between the molecular evolution of positive selection sites and their roles in plant farnesyl diphosphate synthase. Farnesyl diphosphate synthase genes in plants appeared very early, and can be traced back to the bryophyte divergence to pteridophyte, which then evolves into gymnospermae, monocotyledonae, and dicotyledoneae. A number of signals for positive selection exist in plant farnesyl diphosphate synthases. Thirtynine positively selected sites in the site model and three positively selected sites in the branch-site model are detected, respectively) [Qian 2017]
Names used in Panax notoginseng: farnesyl pyrophosphate synthase [Qian 2017]; FPS [Qian 2017]

Protein in Mycobacterium tuberculosis H37Rv: studied in [Dhiman 2004]
Substrates and products in Mycobacterium tuberculosis H37Rv: geranyl diphosphate + isopentenyl diphosphate -> diphosphate + trans,trans-farnesyl diphosphate (no activity with dimethylallyl diphosphate) [Dhiman 2004]; no activity with dimethylallyl diphosphate [Dhiman 2004]

Protein in Geobacillus stearothermophilus ATCC 10149: Q08291 [Nagaki 2012]
Substrates and products in Geobacillus stearothermophilus ATCC 10149: 8-acetoxygeranyl diphosphate + isopentenyl diphosphate -> diphosphate + 12-acetoxyfarnesyl diphosphate (product: 21.8% yield) [Nagaki 2012]; geranyl diphosphate + isopentenyl diphosphate -> diphosphate + (2E,6E)-farnesyl diphosphate [Nagaki 2012]

Protein in Phaffia rhodozyma ATCC 24230: FPS (X5DUM0) [Alcaino 2014]
Natural substrates and products in Phaffia rhodozyma ATCC 24230: geranyl diphosphate + isopentenyl diphosphate -> diphosphate + (2E,6E)-farnesyl diphosphate [Alcaino 2014]; isopentenyl diphosphate + dimethylallyl diphosphate -> diphosphate + geranyl diphosphate [Alcaino 2014]

Protein in Rhizosolenia setigera CCMP1694: studied in [Ferriols 2015]
Natural substrates and products in Rhizosolenia setigera CCMP1694: geranyl diphosphate + isopentenyl diphosphate -> diphosphate + (2E,6E)-farnesyl diphosphate [Ferriols 2015]; isopentenyl diphosphate + dimethylallyl diphosphate -> diphosphate + geranyl diphosphate [Ferriols 2015]

Protein in Toxoplasma gondii RH: FPPS (Q197X6) [Li 2012]
Substrates and products in Toxoplasma gondii RH: geranyl diphosphate + isopentenyl diphosphate -> diphosphate + (2E,6E)-farnesyl diphosphate [Li 2012]

Protein in Penicillium brevicompactum MUCL 19011: G0ZGT0 [Sharifirad 2016]
Natural substrates and products in Penicillium brevicompactum MUCL 19011: geranyl diphosphate + isopentenyl diphosphate -> diphosphate + (2E,6E)-farnesyl diphosphate [Sharifirad 2016]

Protein in Escherichia coli K12: ispA (P22939) (K12 strain SF5) [Takahashi 2018]
Substrates and products in Escherichia coli K12: (2E,6E)-farnesyl diphosphate + 5 isopentenyl diphosphate -> 5 diphosphate + all-trans-octaprenyl diphosphate [Takahashi 2018]

Protein in Leishmania major MHOM: Q4QBL1 [Mukherjee 2019]

Protein in Giardia intestinalis ATCC 50803: GL50803_006633 (A8B433) [Gadelha 2020]

References:
[Dhiman 2004] Dhiman, R.K.; Schulbach, M.C.; Mahapatra, S.; Baulard, A.R.; Vissa, V.; Brennan, P.J.; Crick, D.C. Identification of a novel class of omega,E,E-farnesyl diphosphate synthase from Mycobacterium tuberculosis (2004), J. Lipid Res., 45, 1140-1147.
[Li 2012] Li, Z.H.; Cintron, R.; Koon, N.A.; Moreno, S.N. The N-terminus and the chain-length determination domain play a role in the length of the isoprenoid product of the bifunctional Toxoplasma gondii farnesyl diphosphate synthase (2012), Biochemistry, 51, 7533-7540.
[Nagaki 2012] Nagaki, M.; Ichijo, T.; Kobashi, R.; Yagihashi, Y.; Musashi, T.; Kawakami, J.; Ohya, N.; Gotoh, T.; Sagami, H. Substrate specificities of E- and Z-farnesyl diphosphate synthases with substrate analogs (2012), J. Mol. Catal. B, 80, 1-6.
[Sharifirad 2016] Sharifirad, A.; Mohammadian, S.; Yakhchali, B.; Mehrpooyan, S.; Fatemi, S.S. Characterization of a farnesyl diphosphate synthase gene from Penicillium brevicompactum MUCL 19011 (2016), Biotechnol. Lett., 38, 71-79.
[Alcaino 2014] Alcaino, J.; Romero, I.; Niklitschek, M.; Sepulveda, D.; Rojas, M.C.; Baeza, M.; Cifuentes, V. Functional characterization of the Xanthophyllomyces dendrorhous farnesyl pyrophosphate synthase and geranylgeranyl pyrophosphate synthase encoding genes that are involved in the synthesis of isoprenoid precursors (2014), PLoS ONE, 9, e96626.
[Ferriols 2015] Ferriols, V.M.; Yaginuma, R.; Adachi, M.; Takada, K.; Matsunaga, S.; Okada, S. Cloning and characterization of farnesyl pyrophosphate synthase from the highly branched isoprenoid producing diatom Rhizosolenia setigera (2015), Sci. Rep., 5, 10246.
[Takahashi 2018] Takahashi, H.; Aihara, Y.; Ogawa, Y.; Murata, Y.; Nakajima, K.I.; Iida, M.; Shirai, M.; Fujisaki, S. Suppression of phenotype of Escherichia coli mutant defective in farnesyl diphosphate synthase by overexpression of gene for octaprenyl diphosphate synthase (2018), Biosci. Biotechnol. Biochem., 82, 1003-1010 .
[Qian 2017] Qian, J.; Liu, Y.; Chao, N.; Ma, C.; Chen, Q.; Sun, J.; Wu, Y. Positive selection and functional divergence of farnesyl pyrophosphate synthase genes in plants (2017), BMC Mol. Biol., 18, 3 .
[Mukherjee 2019] Mukherjee, S.; Basu, S.; Zhang, K. Farnesyl pyrophosphate synthase is essential for the promastigote and amastigote stages in Leishmania major (2019), Mol. Biochem. Parasitol., 230, 8-15 .
[Gadelha 2020] Gadelha, A.P.R.; Brigagao, C.M.; da Silva, M.B.; Rodrigues, A.B.M.; Guimaraes, A.C.R.; Paiva, F.; de Souza, W.; Henriques, C. Insights about the structure of farnesyl diphosphate synthase (FPPS) and the activity of bisphosphonates on the proliferation and ultrastructure of Leishmania and Giardia (2020), Parasit. Vectors, 13, 168 .